Organism: Homo sapiens

Regulation collected from pathway and interaction resources:
E2F4 (Transcription factor E2F4) regulates transcription of [this gene product] [HTRIdb; PMID 17531812]
SPI1 (Transcription factor PU.1) induces transcription of [this gene product] [DoRothEA-A, ExTRI, HTRI, HTRIdb, TRRUST, DoRothEA confidence A; PMID 20471086]

Intercellular roles and location: intracellular

Target: ZNF300
Identifier: Q96RE9
Protein name: Zinc finger protein 300